# Sugar phosphatases
Class: enzyme

Members:
- 6-phosphofructo-2-kinase/fructose-2,6-biphosphatase 3: PFKFB3 (6-phosphofructo-2-kinase/fructose-2,6-biphosphatase 3)